EC 5.4.99.56: tirucalladienol synthase

Reaction catalysed:
- (S)-2,3-epoxysqualene = tirucalla-7,24-dien-3beta-ol
Comments:
- The product from Arabidopsis thaliana is 85% tirucalla-7,24-dien-3beta-ol with trace amounts of other triterpenoids.
Class: Isomerases (EC 5.-.-.-) > Intramolecular transferases (EC 5.4.-.-) > Transferring other groups (EC 5.4.99.-)
Rhea reactions: (S)-2,3-epoxysqualene = tirucalla-7,24-dien-3beta-ol (RHEA:31887)
Pathways recorded on its proteins:
- Secondary metabolite biosynthesis; terpenoid biosynthesis (4)

Swiss-Prot proteins (5 in 5 organisms):
- Ailanthus altissima (Tree-of-heaven) (Toxicodendron altissimum): OSC2 (P0DXI2)
- Arabidopsis thaliana (Mouse-ear cress): PEN3 (Q9LVY2)
- Azadirachta indica (Neem tree) (Melia azadirachta): OSC1 (A0A5B8NBN0)
- Citrus sinensis (Sweet orange) (Citrus aurantium var. sinensis): OSC1 (A0A067ECN5)
- Melia azedarach (Chinaberry tree): OSC1 (A0A5B8NBE6)
